Organism: Bos taurus
Type: enzyme
General function: Amino acid transport and metabolism

Associated metabolites:
Pyridoxal 5'-phosphate

Protein: Similar to aspartate aminotransferase (UniProt Q862Q8, BMDBP00218)